Organism: Streptococcus sanguinis SK36
Source: RegPrecise 3
Regulator type: Transcription factor
Regulation mode: activator
Size: 2 genes in 1 operons
Method: comparative genomics reconstruction; positions are relative to the first gene's start codon

Regulated operons:
- mleS-mleP. Site: ATAAAATAAATTAAT at -29 (score 5.1). Genes: mleS (SSA_0297): Malolactic enzyme; mleP (SSA_0298): Malate permease.

Regulon: MleR regulon
Biological process: Malate utilization
Effector: L-malate
Regulator family: LysR
Regulator locus tag: SSA_0295
Regulog: MleR - Streptococcaceae
